4-demethyl-7-[(3S)-3-amino-3-carboxypropyl]wyosine(37) in tRNA(Phe) (cpd41956) in ModelSEED biochemistry

Formed in:
- S-Adenosyl-L-methionine + 4-demethylwyosine(37) in tRNA(Phe) <=> H+ + 5-Methylthioadenosine + 4-demethyl-7-[(3S)-3-amino-3-carboxypropyl]wyosine(37) in tRNA(Phe) (rxn50498)
Consumed in:
- S-Adenosyl-L-methionine + 4-demethyl-7-[(3S)-3-amino-3-carboxypropyl]wyosine(37) in tRNA(Phe) <=> S-Adenosyl-homocysteine + H+ + 7-[(3S)-3-amino-3-carboxypropyl]wyosine(37) in tRNA(Phe) (rxn50529)